Smad7 (MGI:MGI:1100518)
Organism: Mus musculus
Type: Gene Ontology causal activity model

Annotated activities:
- Smad7 has collagen binding; input Col3a1 [physical interaction: PMID 14559231]
- Smad7 has collagen binding; input Col1a2 [physical interaction: PMID 14559231]
- Smad7 has collagen binding; input Col5a2 [physical interaction: PMID 14559231]
- Smad7 acts causally upstream of or within cellular response to leukemia inhibitory factor [expression pattern: PMID 20439489]
- Smad7 acts causally upstream of or within transforming growth factor beta receptor signaling pathway [direct assay: PMID 11557747]
- Smad7 acts causally upstream of or within negative regulation of BMP signaling pathway [direct assay: PMID 19850029]
- Smad7 has protein binding; input Axin2 [physical interaction: PMID 16601693]
- Smad7 has protein binding; input Axin1 [physical interaction: PMID 16601693]
Other statements:
- Smad7 (located in nucleus) [direct assay: PMID 16601693]
- Smad7 (part of protein-containing complex) [sequence orthology: PMID 23610558]